Type: protein
Organism: Homo sapiens

Curated causal relations that act on it:
- VAV1 (Proto-oncogene vav) up-regulates [this protein] (indirect).
  Evidence (PMID 10725744; Homo sapiens, T-lymphocyte): Vav synergizes with protein kinase c theta to mediate il-4 gene expression in response to cd28 costimulation in t cells
- 1,2-diacyl-sn-glycerol (small molecule) up-regulates the activity of [this protein] by binding.
  Evidence (PMID 14967450; Homo sapiens; PKCs (PRKCA, PRKCB and PRKCG) are activated by calcium and diacylglycerol (DAG) in the presence of phosphatidylserine.): The molecular requirements for diacylglycerol (dag) and calcium (ca2+) to promote pkc membrane translocation, the hallmark of pkc activation, have been clarified.
- FYN (Tyrosine-protein kinase Fyn) up-regulates [this protein] by phosphorylation.
  Evidence (PMID 10383400; Homo sapiens, T-lymphocyte): Further indications of direct interaction are that p59fyn potentiates ?PKC Catalytic activity and that ?PKC Is a substrate for tyrosine phosphorylation by p59fyn.
- MAP4K3 (Mitogen-activated protein kinase kinase kinase kinase 3) up-regulates [this protein] by phosphorylation at Thr538 (LGDAKTNtFCGTPDY).
  Evidence (PMID 21983831; Homo sapiens, T-lymphocyte): We report that the kinase glk (map4k3) directly activated pkc-? During tcr signaling.
- PDPK1 (3-phosphoinositide-dependent protein kinase 1) up-regulates [this protein] by phosphorylation.
  Evidence (PMID 15802604; Homo sapiens, T-lymphocyte): We demonstrate that 3-phosphoinositide-dependent kinase 1 (pdk1) has an essential role in this pathway by regulating the activation of pkc and through signal-dependent recruiting of both pkc and card11 to lipid rafts.
- [this protein] ([this protein]) up-regulates the activity of [this protein] by phosphorylation at Thr219 (SAINSREtMFHKERF).
  Evidence (PMID 16252004; Homo sapiens): Critical role of novel Thr-219 autophosphorylation for the cellular function of PKCtheta in T lymphocytes.
- CARD10 (Caspase recruitment domain-containing protein 10) up-regulates the activity of [this protein] by relocalization.
  Evidence (PMID 31792381; Homo sapiens): TBKBP1 recruits TBK1 to protein kinase C-theta (PKCθ) through a scaffold protein, CARD10. This enables PKCθ to phosphorylate TBK1 at Ser 716, a crucial step for TBK1 activation
- LCK (Tyrosine-protein kinase Lck) acts, with unknown effect, on [this protein] by phosphorylation at Tyr90 (SETTVELySLAERCR).
  Evidence (PMID 10652356; Homo sapiens): Tyrosine 90 (tyr-90) in the regulatory domain of pkctheta was identified as the major phosphorylation site by lck.

Regulated entity: PRKCQ
Identifier: Q04759
Protein name: Protein kinase C theta type